goralatide
Rattus norvegicus, Comparative Toxicogenomics Database, MeSH C058504

Interactions in context:
- [goralatide co-treated with Captopril] inhibits the reaction [Silicon Dioxide results in increased expression of ACTA2 protein] (PMID 31181250)
- goralatide inhibits the reaction [Silicon Dioxide results in increased expression of ACTA2 protein] (PMID 31181250)
- [goralatide co-treated with Captopril] inhibits the reaction [Silicon Dioxide results in increased expression of GLI1 protein] (PMID 31181250)
- goralatide inhibits the reaction [Silicon Dioxide results in increased expression of GLI1 protein] (PMID 31181250)
- [goralatide co-treated with Captopril] inhibits the reaction [Silicon Dioxide results in increased expression of GLI2 protein] (PMID 31181250)
- goralatide inhibits the reaction [Silicon Dioxide results in increased expression of GLI2 protein] (PMID 31181250)
- [goralatide co-treated with Captopril] inhibits the reaction [Silicon Dioxide results in decreased expression of GLI3 protein] (PMID 31181250)
- goralatide inhibits the reaction [Silicon Dioxide results in decreased expression of GLI3 protein] (PMID 31181250)
- [goralatide co-treated with Captopril] inhibits the reaction [Silicon Dioxide results in decreased expression of PTCH1 protein] (PMID 31181250)
- goralatide inhibits the reaction [Silicon Dioxide results in decreased expression of PTCH1 protein] (PMID 31181250)
- [goralatide co-treated with Captopril] inhibits the reaction [Silicon Dioxide results in increased expression of SHH protein] (PMID 31181250)
- goralatide inhibits the reaction [Silicon Dioxide results in increased expression of SHH protein] (PMID 31181250)
- [goralatide co-treated with Captopril] inhibits the reaction [Silicon Dioxide results in increased expression of SMO protein] (PMID 31181250)
- goralatide inhibits the reaction [Silicon Dioxide results in increased expression of SMO protein] (PMID 31181250)

Effects on cell and tissue processes:
- [goralatide co-treated with Captopril] inhibits the reaction [[[Silicon Dioxide results in increased collagen biosynthetic process] which results in increased collagen fibril organization] which results in increased expression of ACTA2 protein], in Lung (PMID 31181250)
- goralatide inhibits the reaction [[[Silicon Dioxide results in increased collagen biosynthetic process] which results in increased collagen fibril organization] which results in increased expression of ACTA2 protein], in Lung (PMID 31181250)
- [goralatide co-treated with Captopril] inhibits the reaction [Silicon Dioxide results in increased collagen fibril organization], in Lung (PMID 31181250)
- goralatide inhibits the reaction [Silicon Dioxide results in increased collagen fibril organization], in Lung (PMID 31181250)
